# ZNRF2 (zinc and ring finger 2)

Organism: Homo sapiens
Source: PhosphoSitePlus regulatory sites

Modified sites with a known effect (2):
- S19 phosphorylation: NGRTRAYsGSDLPSS | function: molecular association, regulation | protein binding: 14-3-3 beta (induced) | note: yeast 14-3-3 used for binding assay | PMID 19648646
- S145 phosphorylation: GPRLVIGsLPAHLSP | function: intracellular localization | PMID 27244671

Protein type: EC 6.3.2.-; EC 6.3.2.19; Ligase; UBIQUITIN LIGASE; Ubiquitin conjugating system; Ubiquitin ligase
UniProt: Q8NHG8
